Phosphoglycerate mutase 1 (PGAM1) controls the levels of allosteric regulators 3-phosphoglycerate and 2-phosphoglycerate
Stress eating and tuning out: Cancer cells re-wire metabolism to counter stress. Zachary E. Stine, et al. Crit Rev Biochem Mol Biol. ;48(6):609-619. PMC4063414, F3

Phosphoglycerate mutase 1 (PGAM1) controls the levels of allosteric regulators 3-phosphoglycerate and 2-phosphoglycerate. Low PGAM1 activity causes a buildup 3-phosphoglcyerate (3-PG) which slows pentose phosphate pathway (PPP) flux inhibits 6-phosphogluconate dehydrogenase (PGD). High PGAM1 activity causes an increase in the levels of 2-phosphoglycerate (2-PG), which allosterically activates PHGDH, the first enzyme in serine/glycine synthesis. Inhibiting PGAM1 increases 3-PG and decreases 2-PG, decreasing flux through both the serine/glycine pathway and PPP.

Candidate Homo sapiens genes, from OCR of the figure and alias matching: G6PD, PGLS, PGD, RPIA, PSPH, PSAT1, PGAM1
